Organism: Acidiphilium cryptum (strain JF-5)

Sub-pathway: D-glyceraldehyde 3-phosphate from glycerone phosphate
Step 1 of 1: Triosephosphate isomerase, gene tpiA (Acry_1236), UniProt A5FXW5, EC 5.3.1.1
  D-glyceraldehyde 3-phosphate = dihydroxyacetone phosphate [RHEA:18585]
  Location: Cytoplasm
  Function: Involved in the gluconeogenesis. Catalyzes stereospecifically the conversion of dihydroxyacetone phosphate (DHAP) to D-glyceraldehyde-3-phosphate (G3P).
  Evidence for the pathway: by sequence model

Sub-pathway: pyruvate from D-glyceraldehyde 3-phosphate
Step 4 of 5: Enolase, gene eno (Acry_0167), UniProt A5FUW3, EC 4.2.1.11
  (2R)-2-phosphoglycerate = phosphoenolpyruvate + H2O [RHEA:10164]
  Cofactors: Mg(2+)
  Location: Cytoplasm. Secreted. Cell surface
  Function: Catalyzes the reversible conversion of 2-phosphoglycerate (2-PG) into phosphoenolpyruvate (PEP). It is essential for the degradation of carbohydrates via glycolysis.
  Evidence for the pathway: by sequence model

Pathway: glycolysis (carbohydrate degradation) in Acidiphilium cryptum (strain JF-5).
